SRD5A3-AS1 (Homo sapiens): relations recorded in Comparative Toxicogenomics Database

SRD5A3-AS1 is affected by bisphenol A [PMID 31601247]; rotenone [PMID 29955902].